Relations of Homo sapiens NME2 in HumanCyc, through Pathway Commons
Pathway Commons derived these pairs by rule from the database's reactions. Any PMIDs belong to those reactions, and may not test the pair.

NME2 catalyses a step that follows the step catalysed by A4GALT [PMID 9924799, 10747952, 10748143, 11896312]; ABO [PMID 2121736, 9924799]; AK3 [PMID 9924799]; AK4 [PMID 9924799]; ALG13 [PMID 9924799]; ALG5 [PMID 8280060, 9924799, 10359825]; ATP5F1A [PMID 9924799, 12110673]; ATP5F1B [PMID 9924799, 12110673]; ATP5F1C [PMID 9924799, 12110673]; ATP5F1D [PMID 9924799, 12110673]; ATP5F1E [PMID 9924799, 12110673]; ATP5MC1 [PMID 9924799, 12110673]; ATP5MC2 [PMID 9924799, 12110673]; ATP5MC3 [PMID 9924799, 12110673]; ATP5ME [PMID 9924799, 12110673]; ATP5MF [PMID 9924799, 12110673]; ATP5MG [PMID 9924799, 12110673]; ATP5PB [PMID 9924799, 12110673]; ATP5PD [PMID 9924799, 12110673]; ATP5PF [PMID 9924799, 12110673]; ATP5PO [PMID 9924799, 12110673]; ATP6V0A1 [PMID 9572882, 9916796, 9924799, 10224039, 10888887, 12628346 and 3 more]; ATP6V0B [PMID 9572882, 9916796, 9924799, 10224039, 10888887, 12628346 and 3 more]; ATP6V0C [PMID 9572882, 9916796, 9924799, 10224039, 10888887, 12628346 and 3 more]; ATP6V0D1 [PMID 9572882, 9916796, 9924799, 10224039, 10888887, 12628346 and 3 more].
NME2 catalyses a step that follows the step catalysed by ATP6V0E1 [PMID 9572882, 9916796, 9924799, 10224039, 10888887, 12628346 and 3 more]; ATP6V1A [PMID 9572882, 9916796, 9924799, 10224039, 10888887, 12628346 and 3 more]; ATP6V1B2 [PMID 9572882, 9916796, 9924799, 10224039, 10888887, 12628346 and 3 more]; ATP6V1C1 [PMID 9572882, 9916796, 9924799, 10224039, 10888887, 12628346 and 3 more]; ATP6V1D [PMID 9572882, 9916796, 9924799, 10224039, 10888887, 12628346 and 3 more]; ATP6V1E1 [PMID 9572882, 9916796, 9924799, 10224039, 10888887, 12628346 and 3 more]; ATP6V1F [PMID 9572882, 9916796, 9924799, 10224039, 10888887, 12628346 and 3 more]; ATP6V1G1 [PMID 9572882, 9916796, 9924799, 10224039, 10888887, 12628346 and 3 more]; ATP6V1H [PMID 9572882, 9916796, 9924799, 10224039, 10888887, 12628346 and 3 more]; ATPAF1 [PMID 9924799, 12110673]; ATPAF2 [PMID 9924799, 12110673]; B3GALNT1 [PMID 9924799, 10993897, 12023287]; B3GALT1 [PMID 9582303, 9924799]; B3GALT4 [PMID 1606358, 9312075, 9924799, 21519903]; B3GALT5 [PMID 3349045, 9924799, 10212226, 10837462]; B3GNT2 [PMID 9892646, 9924799, 35508452]; B3GNT5 [PMID 9924799, 11283017]; B4GALNT1 [PMID 1601877, 1606358, 7961890, 9924799]; B4GALNT3 [PMID 9924799]; B4GALNT4 [PMID 9924799]; B4GALT1 [PMID 9857011, 9924799, 11947697, 12763019]; B4GALT2 [PMID 9405390, 9924799]; B4GALT3 [PMID 9405390, 9924799]; B4GALT4 [PMID 9792633, 9924799, 35508452]; B4GALT5 [PMID 9924799].
NME2 catalyses a step that follows the step catalysed by B4GALT6 [PMID 9924799, 10320813]; CDK11A [PMID 9924799]; DNM1 [PMID 9924799]; DNM1L [PMID 9924799]; DNM2 [PMID 9924799]; DNM3 [PMID 9924799]; DOLK [PMID 9924799]; EXT1 [PMID 9620772, 9756849, 9924799]; EXT2 [PMID 9620772, 9756849, 9924799]; GALNT1 [PMID 7592619, 8690719, 9924799]; GALNT10 [PMID 9924799]; GALNT11 [PMID 9924799]; GALNT12 [PMID 9924799]; GALNT13 [PMID 9924799]; GALNT14 [PMID 9924799]; GALNT15 [PMID 9924799]; GALNT16 [PMID 9924799]; GALNT17 [PMID 9924799]; GALNT18 [PMID 9924799]; GALNT2 [PMID 9924799]; GALNT3 [PMID 9924799]; GALNT4 [PMID 9924799]; GALNT5 [PMID 9924799]; GALNT6 [PMID 9924799]; GALNT7 [PMID 9924799].
NME2 catalyses a step that follows the step catalysed by GALNT8 [PMID 9924799]; GALNT9 [PMID 9924799]; GALNTL6 [PMID 9924799]; GBGT1 [PMID 9924799, 23255552]; GCNT2 [PMID 8449405, 9924799, 11739194]; GCNT3 [PMID 9915862, 9924799, 35508452]; GNE [PMID 9924799, 10330343, 10431835]; HAS1 [PMID 9924799]; HAS2 [PMID 8651928, 8798477, 8798544, 9083017, 9924799, 12512858]; HAS3 [PMID 8651928, 8798477, 8798544, 9083017, 9924799, 12512858]; LALBA [PMID 9924799, 11947697]; LSG1 [PMID 9924799]; MT-ATP6 [PMID 9924799, 12110673]; MT-ATP8 [PMID 9924799, 12110673]; MTG1 [PMID 9924799]; NTPCR [PMID 9924799, 17291528]; NUDT10 [PMID 9924799, 12121577]; NUDT11 [PMID 9924799, 12121577]; NUDT5 [PMID 9924799, 27257257]; OGT [PMID 2137449, 9924799]; PIGA [PMID 7680492, 8193350, 8407896, 8806613, 9325057, 9463366 and 6 more]; PIGC [PMID 7680492, 8193350, 8407896, 8806613, 9325057, 9463366 and 6 more]; PIGH [PMID 7680492, 8193350, 8407896, 8806613, 9325057, 9463366 and 6 more]; PIGP [PMID 7680492, 8193350, 8407896, 8806613, 9325057, 9463366 and 6 more]; PIGQ [PMID 7680492, 8193350, 8407896, 8806613, 9325057, 9463366 and 6 more].
NME2 catalyses a step that follows the step catalysed by PIGY [PMID 9924799]; PKLR [PMID 3126495, 8967971, 9924799, 10585400]; PKM [PMID 1854723, 8967971, 9924799, 10585400]; UGCG [PMID 8643456, 9924799]; UGT1A4 [PMID 1898728, 9924799, 12433823, 14570768]; UGT1A8 [PMID 9924799, 17875670]; UGT2B11 [PMID 1352209, 2249376, 8301571, 9924799, 12433823, 14570768 and 1 more]; UGT8 [PMID 9125199, 9924799, 25519837]; VDAC1 [PMID 9924799]; VDAC2 [PMID 9924799]; VDAC3 [PMID 9924799]; VPS9D1 [PMID 9924799, 12110673].
NME2 catalyses a step that precedes the step catalysed by ADPGK [PMID 9924799]; ATP5F1A [PMID 9924799, 12110673]; ATP5F1B [PMID 9924799, 12110673]; ATP5F1C [PMID 9924799, 12110673]; ATP5F1D [PMID 9924799, 12110673]; ATP5F1E [PMID 9924799, 12110673]; ATP5MC1 [PMID 9924799, 12110673]; ATP5MC2 [PMID 9924799, 12110673]; ATP5MC3 [PMID 9924799, 12110673]; ATP5ME [PMID 9924799, 12110673]; ATP5MF [PMID 9924799, 12110673]; ATP5MG [PMID 9924799, 12110673]; ATP5PB [PMID 9924799, 12110673]; ATP5PD [PMID 9924799, 12110673]; ATP5PF [PMID 9924799, 12110673]; ATP5PO [PMID 9924799, 12110673]; ATP6V0A1 [PMID 9572882, 9916796, 9924799, 10224039, 10888887, 12628346 and 3 more]; ATP6V0B [PMID 9572882, 9916796, 9924799, 10224039, 10888887, 12628346 and 3 more]; ATP6V0C [PMID 9572882, 9916796, 9924799, 10224039, 10888887, 12628346 and 3 more]; ATP6V0D1 [PMID 9572882, 9916796, 9924799, 10224039, 10888887, 12628346 and 3 more]; ATP6V0E1 [PMID 9572882, 9916796, 9924799, 10224039, 10888887, 12628346 and 3 more]; ATP6V1A [PMID 9572882, 9916796, 9924799, 10224039, 10888887, 12628346 and 3 more]; ATP6V1B2 [PMID 9572882, 9916796, 9924799, 10224039, 10888887, 12628346 and 3 more]; ATP6V1C1 [PMID 9572882, 9916796, 9924799, 10224039, 10888887, 12628346 and 3 more]; ATP6V1D [PMID 9572882, 9916796, 9924799, 10224039, 10888887, 12628346 and 3 more].
NME2 catalyses a step that precedes the step catalysed by ATP6V1E1 [PMID 9572882, 9916796, 9924799, 10224039, 10888887, 12628346 and 3 more]; ATP6V1F [PMID 9572882, 9916796, 9924799, 10224039, 10888887, 12628346 and 3 more]; ATP6V1G1 [PMID 9572882, 9916796, 9924799, 10224039, 10888887, 12628346 and 3 more]; ATP6V1H [PMID 9572882, 9916796, 9924799, 10224039, 10888887, 12628346 and 3 more]; ATPAF1 [PMID 9924799, 12110673]; ATPAF2 [PMID 9924799, 12110673]; CANT1 [PMID 9924799]; CDS1 [PMID 9115637, 9924799]; CDS2 [PMID 9889000, 9924799]; CGAS [PMID 9924799, 30007416]; CMAS [PMID 7050910, 9689047, 9924799]; CRPPA [PMID 9924799, 26923585]; DCTPP1 [PMID 9924799]; DNM1 [PMID 9924799]; DNM1L [PMID 9924799]; DNM2 [PMID 9924799]; DNM3 [PMID 9924799]; DOLK [PMID 9924799]; ENPP1 [PMID 1315502, 2211644, 7830796, 9924799, 11771660, 12126783 and 2 more]; ENPP3 [PMID 9344668, 9924799, 10524196, 11342463]; ENTPD1 [PMID 31912, 237878, 1968061, 3511062, 4380255, 8529670 and 6 more]; ENTPD2 [PMID 31912, 237878, 1968061, 3511062, 4380255, 8981046 and 5 more]; ENTPD3 [PMID 31912, 237878, 1968061, 3511062, 4380255, 8981046 and 4 more]; ENTPD8 [PMID 31912, 237878, 1968061, 3511062, 4380255, 8981046 and 4 more]; GCH1 [PMID 2500984, 8068008, 9924799].
NME2 catalyses a step that precedes the step catalysed by GUCY1A1 [PMID 1352257, 7601467, 7761400, 7777544, 7954658, 8838319 and 9 more]; GUCY1A2 [PMID 1352257, 7601467, 7761400, 7777544, 7954658, 8838319 and 9 more]; GUCY1B1 [PMID 1352257, 7601467, 7761400, 7777544, 7954658, 8838319 and 9 more]; GUCY1B2 [PMID 1352257, 7601467, 7761400, 7777544, 7954658, 8838319 and 9 more]; GUCY2C [PMID 1352257, 7601467, 7761400, 7777544, 7954658, 8838319 and 9 more]; GUCY2D [PMID 1352257, 7601467, 7761400, 7777544, 7954658, 8838319 and 9 more]; GUCY2F [PMID 1352257, 7601467, 7761400, 7777544, 7954658, 8838319 and 9 more]; ITPA [PMID 7050910, 8626464, 9924799, 10727395, 11278832, 12606760 and 3 more]; LSG1 [PMID 9924799]; MT-ATP6 [PMID 9924799, 12110673]; MT-ATP8 [PMID 9924799, 12110673]; MTG1 [PMID 9924799]; NPR1 [PMID 1352257, 7601467, 7761400, 7777544, 7954658, 8838319 and 9 more]; NPR2 [PMID 9924799]; NTPCR [PMID 9924799, 17291528]; PCNA [PMID 9889000, 9924799]; PCYT1A [PMID 7918629, 9924799]; PCYT1B [PMID 9924799]; PCYT2 [PMID 9083101, 9924799]; PKLR [PMID 3126495, 8967971, 9924799, 10585400]; PKM [PMID 1854723, 8967971, 9924799, 10585400]; PPCS [PMID 9924799, 11923312]; PROKR2 [PMID 9889000, 9924799]; TMEM230 [PMID 9889000, 9924799]; UAP1 [PMID 8025165, 9603950, 9924799].
NME2 catalyses a step that precedes the step catalysed by UGP2 [PMID 8631325, 9119383, 9924799]; VPS9D1 [PMID 9924799, 12110673].
NME2 controls consumption of nucleoside 5'-diphosphate(3-) [PMID 9924799].
NME2 controls production of nucleoside 5'-triphoshate [PMID 9924799].